Regulator: ETNK1
Type: protein
Organism: Homo sapiens
Identifier: Q9HBU6
Protein name: Ethanolamine kinase 1

Targets:
1. ETNK1 up-regulates the quantity of O-phosphonatoethanaminium(1-) (small molecule) by chemical modification. PMID 36583229
2. ETNK1 down-regulates the quantity of ethanolaminium(1+) (small molecule) by chemical modification. PMID 36583229